Kluyveromyces_marxianus-GEM: genome-scale metabolic model of Kluyveromyces marxianus
Kluyveromyces_marxianus-GEM.xml

The model has 1913 reactions, 1531 metabolites and 996 genes. Metabolites by compartment: cytoplasm 907, mitochondrion 359, extracellular 191, endoplasmic Reticulum 74.

Subsystems (reactions, genes):
- Transport reactions (diffusion): 214, 105
- Transport reactions (facilitated diffusion): 199, 113
- Exchange reactions: 182, 0
- Other reactions: 101, 110
- Transport reaction (active diffusion): 92, 39
- Fatty acid biosynthesis: 82, 7
- Purine metabolism: 75, 62
- Pyrimidine metabolism: 69, 36
- Fatty acid elongation: 39, 5
- Glycerophospholipid metabolism: 37, 29
- Cysteine and methionine metabolism: 36, 27
- Glycine, serine and threonine metabolism: 35, 34
- Glycolysis / Gluconeogenesis: 34, 47
- N-Glycan biosynthesis: 32, 20
- Arginine and proline metabolism: 29, 28
- Alanine, aspartate and glutamate metabolism: 23, 23
- Tyrosine metabolism: 23, 14
- Citrate cycle (TCA cycle): 21, 21
- Valine, leucine and isoleucine biosynthesis: 20, 12
- Phenylalanine, tyrosine and tryptophan biosynthesis: 19, 14
- Nicotinate and nicotinamide metabolism: 19, 13
- One carbon pool by folate: 19, 10
- Steroid biosynthesis: 18, 15
- Sphingolipid metabolism: 18, 18
- Biosynthesis of unsaturated fatty acids: 18, 8
- Glycerolipid metabolism: 17, 28
- Aminoacyl-tRNA biosynthesis: 17, 26
- Glycosylphosphatidylinositol(GPI)-anchor biosynthesis: 16, 13
- Porphyrin and chlorophyll metabolism: 16, 15
- Pentose phosphate pathway: 14, 16
- Valine, leucine and isoleucine degradation: 14, 4
- Histidine metabolism: 14, 16
- Folate biosynthesis: 14, 7
- Ubiquinone and other terpenoid-quinone biosynthesis: 14, 11
- Inositol phosphate metabolism: 13, 17
- Fructose and mannose metabolism: 12, 13
- Pyruvate metabolism: 12, 11
- Fatty acid metabolism: 12, 8
- Lysine biosynthesis: 12, 7
- Riboflavin metabolism: 12, 11
- Starch and sucrose metabolism: 11, 13
- Phenylalanine metabolism: 11, 18
- Terpenoid backbone biosynthesis: 11, 9
- Pentose and glucuronate interconversions: 10, 13
- Pantothenate and CoA biosynthesis: 10, 11
- Amino sugar and nucleotide sugar metabolism: 9, 13
- Tryptophan metabolism: 9, 7
- beta-Alanine metabolism: 9, 12
- Glutathione metabolism: 9, 11
- Other types of O-glycan biosynthesis: 9, 11
- Biomass formation: 9, 0
- Lysine degradation: 8, 11
- Galactose metabolism: 7, 7
- Methane metabolism: 7, 10
- Thiamine metabolism: 7, 6
- Vitamin B6 metabolism: 7, 6
- Propanoate metabolism: 6, 9
- Arachidonic acid metabolism: 6, 4
- alpha-Linolenic acid metabolism: 6, 2
- Selenocompound metabolism: 6, 7
- Drug metabolism - cytochrome P450: 6, 9
- Biotin metabolism: 5, 4
- Aminobenzoate degradation: 4, 5
- Caprolactam degradation: 4, 13
- Ascorbate and aldarate metabolism: 3, 2
- Butanoate metabolism: 3, 4
- Carbon fixation in photosynthetic organisms: 3, 4
- Nitrogen metabolism: 3, 4
- Sulfur metabolism: 3, 4
- Oxidative phosphorylation: 3, 22
- Primary bile acid biosynthesis: 3, 3
- Steroid hormone biosynthesis: 3, 3
- Lipoic acid metabolism: 3, 2
- Streptomycin biosynthesis: 3, 4
- Isomerization reactions: 3, 0
- Glyoxylate and dicarboxylate metabolism: 2, 3
- Ether lipid metabolism: 2, 1
- D-Arginine and D-ornithine metabolism: 2, 2
- Various types of N-glycan biosynthesis: 2, 3
- Zeatin biosynthesis: 2, 1
- Limonene and pinene degradation: 2, 1
- Geraniol degradation: 2, 2
- Fluorobenzoate degradation: 2, 1
- Chlorocyclohexane and chlorobenzene degradation: 2, 1
- Naphthalene degradation: 2, 1
- Drug metabolism - other enzymes: 2, 3
- C5-Branched dibasic acid metabolism: 1, 2
- Synthesis and degradation of ketone bodies: 1, 1
- Taurine and hypotaurine metabolism: 1, 1
- Phosphonate and phosphinate metabolism: 1, 1
- Cyanoamino acid metabolism: 1, 2
- Retinol metabolism: 1, 7
- Tetracycline biosynthesis: 1, 1
- Toluene degradation: 1, 2
- Styrene degradation: 1, 2

Biomass reaction biomass pseudoreaction: 1e-06 3,5-cyclic AMP [cytoplasm] + 59.276 ATP [cytoplasm] + 0.4946 carbohydrate [cytoplasm] + 1e-06 coenzyme A [cytoplasm] + 0.0026817 DNA [cytoplasm] + 1e-06 FAD [cytoplasm] + 1e-06 ferroheme b [mitochondrion] + 1e-06 glutathione [cytoplasm] + 59.276 H2O [cytoplasm] + 0.052356 lipid [cytoplasm] + 1e-06 NAD [cytoplasm] + 1e-06 NADP(+) [cytoplasm] + 0.39163 protein [cytoplasm] + 0.00099 riboflavin [cytoplasm] + 0.053498 RNA [cytoplasm] + 0.02 sulphate [cytoplasm] + 1e-06 THF [cytoplasm] + 1e-06 TTP [cytoplasm] => 59.276 ADP [cytoplasm] + biomass [extracellular] + 59.305 phosphate [cytoplasm]